Ortholog: LysR family transcriptional regulator, transcriptional activator for aaeXAB operon
KEGG ortholog K21698
Symbol: aaeR

[Functional classification]
- KEGG Orthology (KO) > Brite Hierarchies > Protein families: genetic information processing > Transcription factors
- Transcription factors > Prokaryotic type > Helix-turn-helix > LysR family

[Genes in model organisms]
- Escherichia coli K-12 MG1655: aaeR

[Cross-references]
- COG: COG0583

[References]
- Van Dyk TK et al. Characterization of the Escherichia coli AaeAB efflux pump: a metabolic relief valve? J Bacteriol 186:7196-204 (2004) PMID:15489430
